profenofos
organism not stated, Comparative Toxicogenomics Database, MeSH C024273

Profenofos results in decreased activity of protein:
- ACHE (PMID 21251949)
